CRN
Organism: Arabidopsis thaliana
Protein name: Inactive leucine-rich repeat receptor-like protein kinase CORYNE

Ligands in cell-cell communication lists:
CLE1 (CLAVATA3/ESR (CLE)-related protein 1): listed by PlantPhoneDB; from STRING
CLE10 (CLAVATA3/ESR (CLE)-related protein 10): listed by PlantPhoneDB; from STRING; from literature
CLE11 (CLAVATA3/ESR (CLE)-related protein 11): listed by PlantPhoneDB; from literature
CLE13 (CLAVATA3/ESR (CLE)-related protein 13): listed by PlantPhoneDB; from literature
CLE14 (CLAVATA3/ESR (CLE)-related protein 14): listed by PlantPhoneDB; from literature
CLE16 (CLAVATA3/ESR (CLE)-related protein 16): listed by PlantPhoneDB; from literature
CLE17 (CLAVATA3/ESR (CLE)-related protein 17): listed by PlantPhoneDB; from literature
CLE18 (CLAVATA3/ESR (CLE)-related protein 18): listed by PlantPhoneDB; from STRING; from literature
CLE19 (CLAVATA3/ESR (CLE)-related protein 19): listed by PlantPhoneDB; from STRING
CLE2 (CLAVATA3/ESR (CLE)-related protein 2): listed by PlantPhoneDB; from STRING
CLE20 (CLAVATA3/ESR (CLE)-related protein 20): listed by PlantPhoneDB; from literature
CLE21 (CLAVATA3/ESR (CLE)-related protein 21): listed by PlantPhoneDB; from literature
CLE25 (CLAVATA3/ESR (CLE)-related protein 25): listed by PlantPhoneDB; from literature
CLE26 (CLAVATA3/ESR (CLE)-related protein 26): listed by PlantPhoneDB; from STRING; from literature
CLE40 (CLAVATA3/ESR (CLE)-related protein 40): listed by PlantPhoneDB; from STRING; from literature
CLE41 (CLAVATA3/ESR (CLE)-related protein 41): listed by PlantPhoneDB; from literature
CLE44 (CLAVATA3/ESR (CLE)-related protein 44): listed by PlantPhoneDB; from literature
CLE45 (CLAVATA3/ESR (CLE)-related protein 45): listed by PlantPhoneDB; from literature
CLE8 (CLAVATA3/ESR (CLE)-related protein 8): listed by PlantPhoneDB; from literature
CLE9 (CLAVATA3/ESR (CLE)-related protein 9): listed by PlantPhoneDB; from literature
CLV3 (Protein CLAVATA 3): listed by PlantPhoneDB; from STRING; from literature